14alpha-Formylsteroid + [Reduced NADPH---hemoprotein reductase] + Oxygen <=> Delta14-Steroid + Formate + [Oxidized NADPH---hemoprotein reductase] + H2O
KEGG reaction R12121

[Equation]
14alpha-Formylsteroid + [Reduced NADPH---hemoprotein reductase] + Oxygen <=> Delta14-Steroid + Formate + [Oxidized NADPH---hemoprotein reductase] + H2O

[Compounds]
  H2O (C00001, H2O)
  Oxygen (C00007, O2)
  Formate (C00058, CH2O2)
  [Reduced NADPH---hemoprotein reductase] (C03024)
  [Oxidized NADPH---hemoprotein reductase] (C03161)
  Delta14-Steroid (C21919, C19H30)
  14alpha-Formylsteroid (C21921, C20H32O)

[Enzymes]
  sterol 14alpha-demethylase (EC 1.14.14.154)

[Comment]
  the last step of three-step reaction (see R12118, R12119+R12120+R12121)

[Cross-references]
  RHEA: 68071
